Cofactor biosynthesis: Vitamin B12 in Pseudomonas aeruginosa PAO1
Subsystem of Published model iMO1056, a genome-scale metabolic model of Pseudomonas aeruginosa PAO1. It holds 1 reaction and 1 gene.
The model file names no subsystems; reactions are grouped by the subsystem or pathway that their identifiers have in BiGG, VMH, KEGG or MetaCyc, so a group may be only a fragment of its pathway.

- H+ + Precorrin 8 → Hydrogenobyrinate in the cytosol. precorrin-8X methylmutase (EC 5.4.99.61), encoded by cobH.